Pathway: pyruvate fermentation to lactate
Organism: Thermotoga petrophila (strain ATCC BAA-488 / DSM 13995 / JCM 10881 / RKU-1)

Class: Fermentation

Sub-pathway: (S)-lactate from pyruvate
Step 1 of 1: L-lactate dehydrogenase, gene ldh (Tpet_0930), UniProt A5IL75, EC 1.1.1.27
  (S)-lactate + NAD(+) = pyruvate + NADH + H(+) [RHEA:23444]
  Regulation: Allosterically activated by fructose 1,6-bisphosphate (FBP).
  Location: Cytoplasm
  Evidence for the pathway: by sequence model
